L-threonine biosynthesis in Leuconostoc citreum (strain KM20)

Class: Amino-acid biosynthesis

Sub-pathway: L-threonine from L-aspartate
Step 4 of 5: Homoserine kinase, gene thrB (LCK_00722), UniProt B1MYF2, EC 2.7.1.39
  L-homoserine + ATP = O-phospho-L-homoserine + ADP + H(+) [RHEA:13985]
  Location: Cytoplasm
  Evidence for the pathway: by sequence model
